Organism: Gallus gallus
Source: miRTarBase
Content: experimentally tested microRNA to target interactions; genes are those of the organism named

Repressed targets with strong evidence (1):
- EHHADH (enoyl-CoA hydratase and 3-hydroxyacyl CoA dehydrogenase): Luciferase reporter assay, RNA-seq, qRT-PCR; PMID 32631087

microRNA: gga-miR-34c-5p
